# HOMOGALACTURONAN_BIOSYNTHESIS

Organism: Arabidopsis thaliana
Source: PlantGSEA

homogalacturonan biosynthesis

Genes (15):
- GAUT9 (galacturonosyltransferase 9)
- GAUT3 (galacturonosyltransferase 3)
- QUA1 (Nucleotide-diphospho-sugar transferases superfamily protein)
- GAUT2 (galacturonosyltransferase-like protein)
- GAUT13 (galacturonosyltransferase 13)
- GAUT4 (galacturonosyltransferase 4)
- GAUT10 (galacturonosyltransferase 10)
- GAUT14 (galacturonosyltransferase 14)
- GAUT1 (galacturonosyltransferase 1)
- GAUT6 (galacturonosyltransferase 6)
- GAUT11 (galacturonosyltransferase 11)
- GAUT12 (galacturonosyltransferase 12)
- LGT5 (los glycosyltransferase 5)
- GAUT7 (galacturonosyltransferase 7)
- GAUT15 (galacturonosyltransferase 15)

Collection: other
